Cisplatin (part 23 of 34)
Homo sapiens, Comparative Toxicogenomics Database, MeSH D002945

- 1-cyclopropyl-4-(4-((5-methyl-3-(3-(4-(trifluoromethoxy)phenyl)-1,2,4-oxadiazol-5-yl)-1H-pyrazol-1-yl)methyl)pyridin-2-yl)piperazine inhibits the reaction [Cisplatin results in decreased expression of TFRC protein] (PMID 33969609)
- [Cisplatin co-treated with jinfukang] results in increased expression of TFRC mRNA (PMID 27392435)
- [Cisplatin co-treated with jinfukang] results in decreased expression of TG mRNA (PMID 27392435)
- TGFA protein results in decreased susceptibility to Cisplatin (PMID 16734730)
- [Cisplatin results in decreased susceptibility to Cisplatin] which results in increased expression of TGFB1 mRNA (PMID 30871063)
- TGFB1 protein affects the susceptibility to Cisplatin (PMID 16217747)
- TGFB1 results in decreased susceptibility to Cisplatin (PMID 21613822)
- [Cisplatin co-treated with jinfukang] results in decreased expression of TGFB1I1 mRNA (PMID 27392435)
- [Cisplatin co-treated with jinfukang] results in decreased expression of TGFB2 mRNA (PMID 27392435)
- [Cisplatin results in decreased susceptibility to Cisplatin] which results in increased expression of TGFB2 mRNA (PMID 30871063)
- [Cisplatin results in decreased susceptibility to Cisplatin] which results in increased expression of TGFB3 mRNA (PMID 30871063)
- TGFBI mRNA results in decreased susceptibility to Cisplatin (PMID 25199881)
- Cisplatin promotes the reaction [jinfukang results in decreased expression of TGFBR1 mRNA] (PMID 27392435)
- jinfukang promotes the reaction [Cisplatin results in decreased expression of TGFBR1 mRNA] (PMID 27392435)
- [Cisplatin co-treated with jinfukang] results in increased expression of TGM1 mRNA (PMID 27392435)
- [Hexylresorcinol results in decreased activity of TGM2 protein] which results in increased susceptibility to Cisplatin (PMID 21424127)
- [Cisplatin co-treated with jinfukang] results in decreased expression of THADA mRNA (PMID 27392435)
- [Cisplatin co-treated with jinfukang] results in decreased expression of THAP2 mRNA (PMID 27392435)
- [Cisplatin co-treated with jinfukang] results in increased expression of THAP7 mRNA (PMID 27392435)
- [Cisplatin co-treated with jinfukang] results in increased expression of THAP7-AS1 mRNA (PMID 27392435)
- [Cisplatin co-treated with jinfukang] results in increased expression of THAP8 mRNA (PMID 27392435)
- Cisplatin promotes the reaction [jinfukang results in decreased expression of THBS1 mRNA] (PMID 27392435)
- jinfukang promotes the reaction [Cisplatin results in decreased expression of THBS1 mRNA] (PMID 27392435)
- [Cisplatin co-treated with jinfukang] results in increased expression of THBS3 mRNA (PMID 27392435)
- [Cisplatin co-treated with jinfukang] results in increased expression of THEM6 mRNA (PMID 27392435)
- [Cisplatin co-treated with jinfukang] results in decreased expression of THG1L mRNA (PMID 27392435)
- [Cisplatin co-treated with jinfukang] results in decreased expression of THOC6 mRNA (PMID 27392435)
- [Cisplatin co-treated with jinfukang] results in decreased expression of THRB mRNA (PMID 27392435)
- [Cisplatin co-treated with jinfukang] results in increased expression of THSD1 mRNA (PMID 27392435)
- [Cisplatin co-treated with jinfukang] results in increased expression of THUMPD3-AS1 mRNA (PMID 27392435)
- [Cisplatin co-treated with jinfukang] results in increased expression of THYN1 mRNA (PMID 27392435)
- [Cisplatin co-treated with jinfukang] results in decreased expression of TIAM2 mRNA (PMID 27392435)
- [Cisplatin co-treated with jinfukang] results in decreased expression of TICAM2 mRNA (PMID 27392435)
- [Cisplatin co-treated with jinfukang] results in increased expression of TIGD3 mRNA (PMID 27392435)
- [Cisplatin co-treated with jinfukang] results in decreased expression of TIGD4 mRNA (PMID 27392435)
- [Cisplatin co-treated with jinfukang] results in decreased expression of TIMD4 mRNA (PMID 27392435)
- [Cisplatin co-treated with jinfukang] results in increased expression of TIMELESS mRNA (PMID 27392435)
- [Piroxicam co-treated with Cisplatin] results in decreased expression of TIMM10 mRNA (PMID 21858171)
- [Piroxicam co-treated with Cisplatin] results in decreased expression of TIMM13 mRNA (PMID 21858171)
- [Cisplatin co-treated with Paclitaxel] results in increased expression of TIMP1 mRNA (PMID 20705681)
- [Cisplatin co-treated with jinfukang] results in increased expression of TIMP4 mRNA (PMID 27392435)
- [Cisplatin co-treated with Paclitaxel] results in increased expression of TIMP4 mRNA (PMID 20705681)
- [Cisplatin co-treated with jinfukang] results in increased expression of TINCR mRNA (PMID 27392435)
- Cisplatin inhibits the reaction [Piroxicam results in decreased expression of TIPIN mRNA] (PMID 21858171)
- [Cisplatin results in decreased susceptibility to Cisplatin] which results in increased expression of TIPRL mRNA (PMID 30871063)
- [Cisplatin co-treated with jinfukang] results in decreased expression of TJP1 mRNA (PMID 27392435)
- [Cisplatin co-treated with jinfukang] results in decreased expression of TJP2 mRNA (PMID 27392435)
- Cisplatin inhibits the reaction [Piroxicam results in increased expression of TJP2 mRNA] (PMID 21858171)
- [Cisplatin co-treated with jinfukang] results in increased expression of TJP3 mRNA (PMID 27392435)
- [Cisplatin co-treated with jinfukang] results in increased expression of TKFC mRNA (PMID 27392435)
- [Cisplatin co-treated with jinfukang] results in increased expression of TKT mRNA (PMID 27392435)
- [Cisplatin co-treated with jinfukang] results in increased expression of TLCD1 mRNA (PMID 27392435)
- [Cisplatin co-treated with jinfukang] results in decreased expression of TLE1 mRNA (PMID 27392435)
- [Cisplatin co-treated with jinfukang] results in decreased expression of TLE3 mRNA (PMID 27392435)
- [Cisplatin co-treated with jinfukang] results in increased expression of TLE6 mRNA (PMID 27392435)
- TLN1 protein affects the susceptibility to Cisplatin (PMID 21720550)
- TLN1 protein promotes the reaction [2-(2-amino-3-methoxyphenyl)-4H-1-benzopyran-4-one results in increased susceptibility to Cisplatin] (PMID 21720550)
- TLN1 protein promotes the reaction [benzyloxycarbonyl-valyl-alanyl-aspartic acid analog results in increased susceptibility to Cisplatin] (PMID 21720550)
- TLN1 protein results in increased susceptibility to Cisplatin (PMID 21291860)
- [Cisplatin co-treated with jinfukang] results in decreased expression of TLN2 mRNA (PMID 27392435)
- [Cisplatin co-treated with jinfukang] results in increased expression of TLR3 mRNA (PMID 27392435)
- [CPG-oligonucleotide results in decreased expression of TLR9 mRNA] which results in decreased susceptibility to Cisplatin (PMID 21823020)
- [Cisplatin co-treated with jinfukang] results in increased expression of TM4SF19 mRNA (PMID 27392435)
- [Cisplatin co-treated with jinfukang] results in increased expression of TM4SF20 mRNA (PMID 27392435)
- [Cisplatin co-treated with jinfukang] results in increased expression of TM7SF2 mRNA (PMID 27392435)
- [Cisplatin co-treated with jinfukang] results in increased expression of TM7SF3 mRNA (PMID 27392435)
- [Cisplatin co-treated with jinfukang] results in increased expression of TMCC1-DT mRNA (PMID 27392435)
- [Cisplatin co-treated with jinfukang] results in increased expression of TMCO6 mRNA (PMID 27392435)
- TMED3 protein affects the susceptibility to Cisplatin (PMID 34758370)
- [Cisplatin co-treated with jinfukang] results in decreased expression of TMED7-TICAM2 mRNA (PMID 27392435)
- [Cisplatin co-treated with jinfukang] results in increased expression of TMEM107 mRNA (PMID 27392435)
- [Cisplatin co-treated with jinfukang] results in increased expression of TMEM120A mRNA (PMID 27392435)
- [Cisplatin co-treated with jinfukang] results in increased expression of TMEM120B mRNA (PMID 27392435)
- [Cisplatin co-treated with jinfukang] results in increased expression of TMEM129 mRNA (PMID 27392435)
- [Cisplatin co-treated with jinfukang] results in decreased expression of TMEM131L mRNA (PMID 27392435)
- [Cisplatin co-treated with jinfukang] results in increased expression of TMEM141 mRNA (PMID 27392435)
- [Cisplatin co-treated with jinfukang] results in increased expression of TMEM143 mRNA (PMID 27392435)
- [Cisplatin co-treated with jinfukang] results in increased expression of TMEM145 mRNA (PMID 27392435)
- [Cisplatin co-treated with jinfukang] results in increased expression of TMEM150A mRNA (PMID 27392435)
- [Cisplatin co-treated with jinfukang] results in increased expression of TMEM151A mRNA (PMID 27392435)
- [Cisplatin co-treated with jinfukang] results in increased expression of TMEM160 mRNA (PMID 27392435)
- [Cisplatin co-treated with jinfukang] results in increased expression of TMEM161A mRNA (PMID 27392435)
- [Cisplatin co-treated with jinfukang] results in decreased expression of TMEM184A mRNA (PMID 27392435)
- [Cisplatin co-treated with jinfukang] results in increased expression of TMEM198B mRNA (PMID 27392435)
- TMEM205 protein results in decreased susceptibility to Cisplatin (PMID 20589834, 20590442)
- TMEM205 protein results in decreased uptake of Cisplatin (PMID 20589834, 20590442)
- [Cisplatin co-treated with jinfukang] results in decreased expression of TMEM217 mRNA (PMID 27392435)
- [Cisplatin co-treated with jinfukang] results in increased expression of TMEM234 mRNA (PMID 27392435)
- [Cisplatin co-treated with jinfukang] results in increased expression of TMEM237 mRNA (PMID 27392435)
- [Cisplatin co-treated with jinfukang] results in increased expression of TMEM243 mRNA (PMID 27392435)
- [Cisplatin co-treated with jinfukang] results in increased expression of TMEM253 mRNA (PMID 27392435)
- [Cisplatin co-treated with jinfukang] results in decreased expression of TMEM254-AS1 mRNA (PMID 27392435)
- [Cisplatin co-treated with jinfukang] results in increased expression of TMEM256 mRNA (PMID 27392435)
- [Cisplatin co-treated with jinfukang] results in increased expression of TMEM256-PLSCR3 mRNA (PMID 27392435)
- [Cisplatin co-treated with jinfukang] results in decreased expression of TMEM266 mRNA (PMID 27392435)
- [Cisplatin co-treated with jinfukang] results in decreased expression of TMEM269 mRNA (PMID 27392435)
- [Cisplatin co-treated with jinfukang] results in decreased expression of TMEM39B mRNA (PMID 27392435)
- [Cisplatin co-treated with jinfukang] results in increased expression of TMEM40 mRNA (PMID 27392435)
- [Piroxicam co-treated with Cisplatin] results in decreased expression of TMEM43 mRNA (PMID 21858171)
- [Cisplatin co-treated with jinfukang] results in decreased expression of TMEM45A mRNA (PMID 27392435)
- [Cisplatin co-treated with jinfukang] results in increased expression of TMEM52 mRNA (PMID 27392435)
- [Cisplatin co-treated with jinfukang] results in increased expression of TMEM53 mRNA (PMID 27392435)
- [Cisplatin co-treated with jinfukang] results in increased expression of TMEM63A mRNA (PMID 27392435)
- [Cisplatin co-treated with jinfukang] results in increased expression of TMEM63B mRNA (PMID 27392435)
- [Cisplatin co-treated with jinfukang] results in increased expression of TMEM74B mRNA (PMID 27392435)
- [Cisplatin co-treated with jinfukang] results in increased expression of TMEM80 mRNA (PMID 27392435)
- [Cisplatin co-treated with jinfukang] results in decreased expression of TMEM88 mRNA (PMID 27392435)
- [Cisplatin co-treated with jinfukang] results in increased expression of TMEM8B mRNA (PMID 27392435)
- [Cisplatin co-treated with jinfukang] results in increased expression of TMEM92 mRNA (PMID 27392435)
- [Cisplatin co-treated with jinfukang] results in increased expression of TMOD2 mRNA (PMID 27392435)
- Cisplatin inhibits the reaction [Piroxicam results in increased expression of TMPO mRNA] (PMID 21858171)
- [Cisplatin co-treated with jinfukang] results in increased expression of TMPRSS7 mRNA (PMID 27392435)
- TMSB4XP6 protein affects the susceptibility to Cisplatin (PMID 16217747)
- [Cisplatin co-treated with jinfukang] results in increased expression of TMT1A mRNA (PMID 27392435)
- [Cisplatin co-treated with jinfukang] results in increased expression of TMT1B mRNA (PMID 27392435)
- [Cisplatin co-treated with jinfukang] results in decreased expression of TMTC2 mRNA (PMID 27392435)
- TMX4 protein affects the susceptibility to Cisplatin (PMID 16217747)
- [Cisplatin co-treated with jinfukang] results in decreased expression of TNC mRNA (PMID 27392435)
- [Cisplatin co-treated with Paclitaxel] affects the expression of TNC mRNA (PMID 20705681)
- astilbin promotes the reaction [Cisplatin results in increased expression of TNF mRNA] (PMID 29471006)
- Carbidopa inhibits the reaction [Cisplatin results in increased secretion of TNF protein] (PMID 34560070)
- Clorgyline inhibits the reaction [Cisplatin results in increased secretion of TNF protein] (PMID 34560070)
- kang-lai-te inhibits the reaction [Cisplatin results in increased expression of TNF protein] (PMID 32918990)
- madecassoside inhibits the reaction [Cisplatin results in increased expression of TNF mRNA] (PMID 37087747)
- [sarpogrelate co-treated with Carbidopa] inhibits the reaction [Cisplatin results in increased secretion of TNF protein] (PMID 34560070)
- sarpogrelate inhibits the reaction [Cisplatin results in increased secretion of TNF protein] (PMID 34560070)
- TNF promoter polymorphism affects the susceptibility to [Fluorouracil co-treated with Cisplatin] (PMID 16820919)
- [Cisplatin co-treated with Panobinostat] affects the expression of TNFAIP3 mRNA (PMID 21791302)
- [Cisplatin co-treated with jinfukang] results in decreased expression of TNFAIP6 mRNA (PMID 27392435)
- TNFAIP8 results in decreased susceptibility to Cisplatin (PMID 21969086)
- [Cisplatin results in decreased susceptibility to Cisplatin] which results in increased expression of TNFRSF10A mRNA (PMID 30871063)
- [[Chlorpyrifos co-treated with decamethrin co-treated with polymarcine co-treated with Glyphosate] results in decreased susceptibility to Cisplatin] which results in decreased expression of TNFRSF10B mRNA (PMID 32800223)
- [[Cisplatin co-treated with 2,5,7,8-tetramethyl-2R-(4R,8R,12-trimethyltridecyl)chroman-6-yloxy acetic acid] results in increased expression of TP73 protein] which results in increased expression of TNFRSF10B mRNA (PMID 21214929)
- [[Cisplatin co-treated with 2,5,7,8-tetramethyl-2R-(4R,8R,12-trimethyltridecyl)chroman-6-yloxy acetic acid] results in increased expression of TP73 protein] which results in increased expression of TNFRSF10B protein (PMID 21214929)
- [Cisplatin co-treated with chrysin] results in increased expression of TNFRSF10B protein (PMID 25770930)
- [Cisplatin results in decreased susceptibility to Cisplatin] which results in increased expression of TNFRSF10B mRNA (PMID 30871063)
- Cisplatin results in increased expression of and results in increased localization of TNFRSF10B protein (PMID 21037225)
- TNFRSF10B protein promotes the reaction [Cisplatin results in increased susceptibility to TNFSF10 protein] (PMID 21152876)
- TNFSF10 protein promotes the reaction [Cisplatin results in increased expression of TNFRSF10B mRNA] (PMID 20623264)
- TNFSF10 protein promotes the reaction [Cisplatin results in increased expression of TNFRSF10B protein] (PMID 20623264)
- [YAP1 protein promotes the reaction [[Cisplatin co-treated with 2,5,7,8-tetramethyl-2R-(4R,8R,12-trimethyltridecyl)chroman-6-yloxy acetic acid] results in increased expression of TP73 protein]] which results in increased expression of TNFRSF10B protein (PMID 21214929)
- [Cisplatin co-treated with jinfukang] results in decreased expression of TNFRSF10C mRNA (PMID 27392435)
- Cisplatin promotes the reaction [jinfukang results in decreased expression of TNFRSF12A mRNA] (PMID 27392435)
- jinfukang promotes the reaction [Cisplatin results in decreased expression of TNFRSF12A mRNA] (PMID 27392435)
- Cisplatin promotes the reaction [jinfukang results in increased expression of TNFRSF14 mRNA] (PMID 27392435)
- jinfukang promotes the reaction [Cisplatin results in increased expression of TNFRSF14 mRNA] (PMID 27392435)
- Cisplatin promotes the reaction [jinfukang results in decreased expression of TNFRSF19 mRNA] (PMID 27392435)
- jinfukang promotes the reaction [Cisplatin results in decreased expression of TNFRSF19 mRNA] (PMID 27392435)
- Cisplatin promotes the reaction [jinfukang results in increased expression of TNFRSF25 mRNA] (PMID 27392435)
- jinfukang promotes the reaction [Cisplatin results in increased expression of TNFRSF25 mRNA] (PMID 27392435)
- [Cisplatin co-treated with Paclitaxel] results in decreased expression of TNFRSF8 mRNA (PMID 20705681)
- [Cisplatin co-treated with jinfukang] results in decreased expression of TNFRSF9 mRNA (PMID 27392435)
- [Cisplatin co-treated with Panobinostat] affects the expression of TNFSF10 mRNA (PMID 21791302)
- TNFSF10 protein affects the susceptibility to Cisplatin (PMID 16217747, 16638878)
- [TNFSF10 protein co-treated with Cisplatin] results in decreased expression of TP63 protein (PMID 21252285)
- TP53 protein affects the reaction [Cisplatin results in increased susceptibility to TNFSF10 protein] (PMID 21152876)
- [Cisplatin co-treated with jinfukang] results in increased expression of TNFSF15 mRNA (PMID 27392435)
- Cisplatin promotes the reaction [jinfukang results in increased expression of TNFSF9 mRNA] (PMID 27392435)
- jinfukang promotes the reaction [Cisplatin results in increased expression of TNFSF9 mRNA] (PMID 27392435)
- [Cisplatin co-treated with jinfukang] results in decreased expression of TNIK mRNA (PMID 27392435)
- [Cisplatin co-treated with jinfukang] results in decreased expression of TNNC2 mRNA (PMID 27392435)
- [Cisplatin co-treated with jinfukang] results in increased expression of TNNI2 mRNA (PMID 27392435)
- [Cisplatin co-treated with jinfukang] results in increased expression of TNNI3 mRNA (PMID 27392435)
- [Cisplatin co-treated with Panobinostat] affects the expression of TNRC6B mRNA (PMID 21791302)
- [Cisplatin co-treated with jinfukang] results in decreased expression of TNRC6C mRNA (PMID 27392435)
- [Cisplatin co-treated with jinfukang] results in decreased expression of TNS1 mRNA (PMID 27392435)
- [Cisplatin co-treated with jinfukang] results in increased expression of TNS2 mRNA (PMID 27392435)
- [Cisplatin co-treated with jinfukang] results in increased expression of TNS4 mRNA (PMID 27392435)
- [Cisplatin co-treated with jinfukang] results in increased expression of TOB1-AS1 mRNA (PMID 27392435)
- [Cisplatin co-treated with jinfukang] results in decreased expression of TOMM40 mRNA (PMID 27392435)
- [Cisplatin co-treated with jinfukang] results in increased expression of TOP1MT mRNA (PMID 27392435)
- [Estradiol results in increased expression of TOP2A mRNA] which results in increased susceptibility to Cisplatin (PMID 28323900)
- TOP2A results in decreased susceptibility to [Cisplatin co-treated with Etoposide] (PMID 11325482)
- TOP2A results in decreased susceptibility to [Cisplatin co-treated with Paclitaxel] (PMID 11325482)
- TOP2A results in decreased susceptibility to [Cisplatin co-treated with Teniposide] (PMID 11325482)
- [Cisplatin results in decreased susceptibility to Cisplatin] which results in increased expression of TOPBP1 mRNA (PMID 30871063)
- [Cisplatin co-treated with jinfukang] results in increased expression of TOR1A mRNA (PMID 27392435)
- [Cisplatin co-treated with jinfukang] results in increased expression of TOR2A mRNA (PMID 27392435)
- [Cisplatin co-treated with jinfukang] results in increased expression of TOR3A mRNA (PMID 27392435)
- [Cisplatin co-treated with jinfukang] results in decreased expression of TOX3 mRNA (PMID 27392435)
- 2,2-bis(hydroxymethyl)-1-azabicyclo(2,2,2,)octan-3-one promotes the reaction [Cisplatin results in increased localization of TP53 protein mutant form] (PMID 21109480)
- Acetylcysteine inhibits the reaction [[Cisplatin co-treated with Arsenic Trioxide] results in increased phosphorylation of TP53 protein] (PMID 29944906)
- Acetylcysteine inhibits the reaction [Cisplatin results in increased expression of TP53] (PMID 15496615)
- Acetylcysteine inhibits the reaction [Cisplatin results in increased expression of TP53 protein] (PMID 29962303)
- Acetylcysteine inhibits the reaction [Cisplatin results in increased glutathionylation of TP53 protein] (PMID 17555331)
- Ascorbic Acid promotes the reaction [Cisplatin results in increased expression of TP53 protein] (PMID 21429301)
- astilbin inhibits the reaction [Cisplatin results in increased expression of TP53 protein] (PMID 29471006)
- [[Chlorpyrifos co-treated with decamethrin co-treated with polymarcine co-treated with Glyphosate] results in decreased susceptibility to Cisplatin] which results in decreased expression of TP53 mRNA (PMID 32800223)
- [Cisplatin co-treated with Arsenic Trioxide] results in increased phosphorylation of TP53 protein (PMID 29944906)
- [Cisplatin co-treated with chrysin] affects the localization of TP53 protein (PMID 25770930)
- [Cisplatin co-treated with chrysin] results in increased phosphorylation of and results in increased expression of TP53 protein (PMID 25770930)
- [Cisplatin co-treated with cordycepin] results in increased phosphorylation of TP53 protein (PMID 33520990)
- [Cisplatin co-treated with fisetin] affects the localization of TP53 protein (PMID 21216935)
- [Cisplatin co-treated with fisetin] results in increased expression of TP53 protein (PMID 21216935)
- [Cisplatin co-treated with fisetin] results in increased phosphorylation of TP53 protein (PMID 21216935)
- [Cisplatin co-treated with Quercetin] results in decreased expression of TP53 mRNA (PMID 27514524)
- Cisplatin promotes the reaction [Oxygen deficiency results in increased expression of TP53 protein] (PMID 29690507)
- Cisplatin promotes the reaction [Oxygen deficiency results in increased expression of TP53 protein mutant form] (PMID 29690507)
- [Cisplatin results in decreased susceptibility to Cisplatin] which results in increased expression of TP53 mRNA (PMID 30871063)
- Cisplatin results in increased expression of and affects the localization of TP53 protein (PMID 12807743)
- Cisplatin results in increased expression of and results in increased acetylation of TP53 protein (PMID 21660965)
- Cisplatin results in increased expression of and results in increased phosphorylation of TP53 protein (PMID 28371273)
- Cisplatin results in increased phosphorylation of and results in increased expression of TP53 protein (PMID 24799992)
- Cisplatin results in increased stability of and results in increased activity of TP53 protein (PMID 14562046)
- Melatonin inhibits the reaction [Cisplatin results in increased phosphorylation of and results in increased expression of TP53 protein] (PMID 24799992)
- Nicotine inhibits the reaction [Cisplatin results in increased expression of TP53 protein] (PMID 16601104)
- Noscapine promotes the reaction [Cisplatin results in increased expression of TP53 protein] (PMID 20674069)
- nutlin 3 promotes the reaction [Cisplatin results in increased expression of TP53 mRNA] (PMID 21109480)
- nutlin 3 promotes the reaction [Cisplatin results in increased expression of TP53 protein] (PMID 21624110)
- nutlin 3 promotes the reaction [Cisplatin results in increased localization of TP53 protein] (PMID 21109480)
- [nutlin 3 results in increased stability of TP53 protein] which results in increased susceptibility to Cisplatin (PMID 21205074)
- Oxygen deficiency inhibits the reaction [Cisplatin results in increased expression of TP53 protein] (PMID 34126102)
- pifithrin inhibits the reaction [Cisplatin results in increased expression of TP53 protein] (PMID 21660965)
- Piroxicam promotes the reaction [Cisplatin results in increased expression of TP53 protein] (PMID 21858171)
- pyrazolanthrone inhibits the reaction [Cisplatin results in increased stability of TP53 protein] (PMID 32238696)
- Rutin inhibits the reaction [Cisplatin results in increased expression of TP53 protein] (PMID 29962303)
- SB 203580 inhibits the reaction [[Cisplatin co-treated with fisetin] results in increased phosphorylation of TP53 protein] (PMID 21216935)
- sodium arsenite inhibits the reaction [Cisplatin results in increased expression of TP53 protein] (PMID 21696631)
- TP53 gene mutant form results in decreased susceptibility to Cisplatin (PMID 15578696)
- TP53 mutant form results in increased susceptibility to Cisplatin (PMID 21875941)
- TP53 protein affects the reaction [Cisplatin results in increased expression of XPC protein] (PMID 22331493)
- TP53 protein affects the reaction [sodium arsenite results in increased susceptibility to Cisplatin] (PMID 22331493)
- TP53 protein affects the susceptibility to Cisplatin (PMID 22331493, 32238696)
- TP53 protein affects the susceptibility to [Fluorouracil co-treated with Cisplatin] (PMID 15999354)
- TP53 protein inhibits the reaction [USP39 protein inhibits the reaction [Cisplatin results in increased abundance of Reactive Oxygen Species]] (PMID 34822033)
- TP53 protein modified form affects the susceptibility to Cisplatin (PMID 11861384)
- TP53 protein promotes the reaction [Y 27632 results in decreased susceptibility to Cisplatin] (PMID 20878077)
- TP53 protein results in decreased susceptibility to Cisplatin (PMID 15990222, 16020667)
- TP53 protein results in increased susceptibility to Cisplatin (PMID 16193384, 16211088, 19548002)
- TP53 protein results in increased susceptibility to [Cisplatin co-treated with Fluorouracil] (PMID 16077963)
- TP53 protein results in increased susceptibility to [Fluorouracil co-treated with Cisplatin] (PMID 15254702)
- TP53 results in increased susceptibility to Cisplatin (PMID 21258400)
- TRAF2 protein affects the reaction [Cisplatin results in increased stability of TP53 protein] (PMID 32238696)
- Tretinoin inhibits the reaction [Cisplatin results in increased acetylation of TP53 protein] (PMID 21532991)
- U 0126 inhibits the reaction [[Cisplatin co-treated with chrysin] affects the localization of TP53 protein] (PMID 25770930)
- U 0126 inhibits the reaction [[Cisplatin co-treated with chrysin] results in increased phosphorylation of TP53 protein] (PMID 25770930)
- Vorinostat inhibits the reaction [Tretinoin inhibits the reaction [Cisplatin results in increased acetylation of TP53 protein]] (PMID 21532991)
- Y 27632 inhibits the reaction [Cisplatin results in increased expression of TP53 mRNA] (PMID 20878077)
- [Cisplatin co-treated with jinfukang] results in increased expression of TP53I11 mRNA (PMID 27392435)
- [Cisplatin co-treated with jinfukang] results in increased expression of TP53I13 mRNA (PMID 27392435)
- Cisplatin promotes the reaction [jinfukang results in increased expression of TP53I3 mRNA] (PMID 27392435)
- jinfukang promotes the reaction [Cisplatin results in increased expression of TP53I3 mRNA] (PMID 27392435)
- TP53I3 protein affects the susceptibility to Cisplatin (PMID 16217747)
- [Cisplatin co-treated with jinfukang] results in increased expression of TP53INP1 mRNA (PMID 27392435)
- [Cisplatin co-treated with jinfukang] results in increased expression of TP53TG1 mRNA (PMID 27392435)
- [Cisplatin co-treated with jinfukang] results in decreased expression of TP63 mRNA (PMID 27392435)
- Cisplatin promotes the reaction [TP63 protein modified form binds to TP63 protein] (PMID 20959455)
- Cisplatin results in increased phosphorylation of and results in increased activity of TP63 protein alternative form (PMID 21274007)
- [Cisplatin results in increased phosphorylation of TP63 protein alternative form] which results in increased activity of TSC2 protein (PMID 21191146)
- [Cisplatin results in increased phosphorylation of TP63 protein alternative form] which results in increased degradation of TP63 protein alternative form (PMID 21191146)
- lactacystin inhibits the reaction [[Cisplatin results in increased phosphorylation of TP63 protein alternative form] which results in increased degradation of TP63 protein alternative form] (PMID 21191146)
- TP63 protein alternative form results in decreased susceptibility to Cisplatin (PMID 21266360)
- calpeptin inhibits the reaction [Cisplatin results in decreased expression of TP73 protein modified form] (PMID 21516125)
- [Cisplatin co-treated with 2,5,7,8-tetramethyl-2R-(4R,8R,12-trimethyltridecyl)chroman-6-yloxy acetic acid] results in increased expression of TP73 protein (PMID 21214929)
- [Cisplatin co-treated with S63845] results in increased expression of TP73 mRNA (PMID 37760451)
- S63845 promotes the reaction [Cisplatin results in increased expression of TP73 protein] (PMID 37760451)
- [Sirolimus co-treated with Cisplatin] results in increased expression of TP73 protein (PMID 20686837)
- TP73 protein modified form results in increased susceptibility to Cisplatin (PMID 21516125)
- TP73 protein results in increased susceptibility to [Sirolimus co-treated with Cisplatin] (PMID 20686837)
- TP73 results in increased susceptibility to Cisplatin (PMID 20100536)
- Wortmannin promotes the reaction [Cisplatin results in increased expression of TP73 protein] (PMID 21214929)
- YAP1 protein promotes the reaction [[Cisplatin co-treated with 2,5,7,8-tetramethyl-2R-(4R,8R,12-trimethyltridecyl)chroman-6-yloxy acetic acid] results in increased expression of TP73 protein] (PMID 21214929)
- [Cisplatin co-treated with jinfukang] results in increased expression of TPCN1 mRNA (PMID 27392435)
- [Cisplatin co-treated with jinfukang] results in increased expression of TPCN2 mRNA (PMID 27392435)
- [Cisplatin co-treated with jinfukang] results in increased expression of TPGS1 mRNA (PMID 27392435)
- sarpogrelate inhibits the reaction [Cisplatin results in increased expression of TPH1 protein] (PMID 34560070)
- TPI1 protein affects the susceptibility to Cisplatin (PMID 18309519)
- [Cisplatin co-treated with jinfukang] results in decreased expression of TPK1 mRNA (PMID 27392435)
